D-xylose-binding periplasmic protein (xylF, UniProt P37387)

Organism: Escherichia coli K-12

Function:
Carbohydrate transport and metabolism. Involved in the high-affinity D-xylose membrane transport system. Binds with high affinity to xylose.

Reactions it takes part in:
D-xylose-binding periplasmic protein precursor => D-xylose-binding periplasmic protein